TAF8: pathway-derived functional interactions
Reactome functional interaction network. Organism: Homo sapiens.

TAF8 acts on [catalysis, same complex, shared input] ELL, ELL2, ELL3, ICE1, ICE2, INTS1, INTS10, INTS11, INTS12, INTS13, INTS14, INTS2, INTS3, INTS4, INTS5, INTS6, INTS7, INTS8, INTS9, NABP1, NABP2, ZC3H8.
TAF8 is acted on by [activation] PCF11, SSU72, SUPT4H1, SUPT5H.
TAF8 is acted on by [expression control] YY1.
TAF8 is functionally linked, without direction, to [same complex, shared input] CCNK, CCNT1, CCNT2, CDK7, CDK9, GTF2A1, GTF2A2, GTF2B, GTF2E1, GTF2E2, GTF2F1, GTF2F2, NCBP1, NCBP2, PHAX, POLR2A, POLR2B, POLR2C, POLR2D, POLR2E, POLR2F, POLR2G, POLR2H, POLR2I, POLR2J, POLR2K, POLR2L, POU2F1, POU2F2, RPAP2, RPRD1A, RPRD1B, RPRD2, SNAPC1, SNAPC2, SNAPC3, SNAPC4, SNAPC5, SP1, SRRT, TBP, ZNF143.
TAF8 is functionally linked, without direction, to [same complex] TAF11, TAF13, TAF5, TAF6, TAF9.